Nickel
Sus scrofa, Comparative Toxicogenomics Database, MeSH D009532

Nickel binds to protein:
- GNRH1 (PMID 16892001)

Interactions in context:
- [Nickel binds to GNRH1 protein] which results in increased secretion of LHB protein (PMID 16892001)
